fabL to sspE operon
Bacillus subtilis 168, SubtiWiki

Genes in order:
1. fabL (BSU_08650): enoyl-acyl carrier protein reductase
2. sspE (BSU_08660): small acid-soluble spore protein (major gamma-type SASP)

Sigma factor: sigA, sigG
Repressed by: spoVT, yfhP
